Ligand: adrixetinib
Type: synthetic organic

Targets:
AXL receptor tyrosine kinase [AXL] (inhibitor, inhibition; pKd 7.0; human)
colony stimulating factor 1 receptor [CSF1R] (inhibitor, inhibition; pKd 7.0; human)
MER proto-oncogene, tyrosine kinase [MERTK] (inhibitor, inhibition; pKd 7.0; human)